Relations of Homo sapiens PLCB3 in PhosphoSitePlus, through Pathway Commons

PLCB3 has its phosphorylation controlled by CAMK2A [PMID 11325525, 15302935, 16126727, 18669648, 19651622, 20068231 and 20 more]; PRKACA [PMID 9660757, 10893237, 19651622, 20071362, 20736484, 21406692 and 8 more]; PRKCA [PMID 9660757, 10893237, 19651622, 20071362, 20736484, 21406692 and 8 more].